Mechanism by which cGAS regulates DNA damage response in cellular senescence
The cGAS-STING pathway in senescence and aging-related diseases: mechanisms and therapeutic opportunities. Shiqing Tan, et al. Cell Commun Signal. 2026;24(NA). PMC13170000, F1

The mechanism by which cGAS regulates DNA damage response in cellular senescence. Senescence-related stimuli (such as reactive oxygen species [ROS], environmental pollutants, and bacterial toxins) induce DNA damage, leading to micronucleus formation and nuclear membrane rupture. This results in the release of double-stranded DNA (dsDNA) into the cytoplasm, where it binds to cGAS and activates the STING signaling pathway, promoting the production of senescence-associated secretory phenotype (SASP) and ultimately triggering cellular senescence. During this process, the functionality of DNA repair pathways—including nucleotide excision repair (NER), base excision repair (BER), and non-homologous end joining (NHEJ)—is downregulated, further exacerbating DNA damage. DNA damage induces the nuclear translocation of cytoplasmic cGAS in an importin-α-dependent manner, while Btk-mediated phosphorylation of cGAS at tyrosine 215 (Y215) promotes its cytoplasmic retention. In the nucleus, cGAS binds to PARP1 via poly (ADP-ribose) (PAR), inhibiting the formation of the PARP1-Timeless complex and thereby suppressing homologous recombination (HR) repair. Conversely, SIRT3-mediated decrotonylation of cGAS at lysine 254 (K254) disrupts this interaction, promoting HR repair. Additionally, nuclear cGAS forms a complex with Ku80, which (1) suppresses Polθ transcription to inhibit alternative NHEJ (alt-NHEJ) and (2) enhances the interaction between DNA-PKcs and the deubiquitinase USP7 to stabilize DNA-PKcs, thereby promoting classical NHEJ (c-NHEJ) and maintaining genomic integrity

Text mining of the figure suggests these Homo sapiens genes: CGAS, PARP1, TIMELESS, SIRT3, POLE, USP7, BTK
